Possible Homo sapiens genes, matched automatically to the figure's text: GPX4, NCOA4, ACSL4, LPCAT3, SLC3A2

Caption: Ferroptosis pathway. Ferroptosis can be initiated through transferrin endocytosis linked to transferrin receptor 1 (TFR1). After endocytosis, ferric iron is released from the Transferrin–TRF1 complex and is reduced to ferrous iron (Fe2+). Fe2+ can be stored in ferritin or remain in the cytoplasm as a labile iron Pool (LIP). The LIP is composed mainly of Fe2+, which through Fenton reaction generates species such as: the hydroxyl radical that reacts with membrane lipids, providing the lipid peroxidation of arachidonic acid (AA) or adrenic acid (AdA). Lipid peroxidation can also occur via enzyme. However, it is necessary for the free polyunsaturated fatty acids (PUFAs) to be esterified as membrane PUFA by the enzymes ACSL4 and LPCAT3, forming arachidonic or adrenic acids esterified in phosphatidyl ethanolamine (PE-AA/PE-AdA). Dioxigenation by 15-LOX generates PE-AA/AdA-OOH, which reacts with other membrane lipids, forming pores in the lipid bilayer, destabilizing it and then rupturing the membrane. Ferroptosis is inhibited by GPx4, which converts PE-AA/AdA-OOH to alcohol and water. This reaction occurs through the use of glutathione (GSH) as a substrate. GSH synthesis occurs via the entry of cystine into the cell by system xc−.
Paper: Ferroptosis Mechanisms Involved in Neurodegenerative Diseases. Cadiele Oliana Reichert, et al. Int J Mol Sci. 2020 Nov;21(22):8765. PMC7699575, F1
Pathway figure: Ferroptosis pathway
